Pathway figure: Cell Cycle Regulators and Cell Death in Immunity
Paper: Cell Cycle Regulators and Cell Death in Immunity. Sophia G. Zebell, et al. Cell Host Microbe. ;18(4):402-407. PMC4609028, F1
Text mining of the figure suggests these Homo sapiens genes: ATR, ATM, E2F1

Caption: In plants, effector-triggered PCD is initiated by NB-LRR-mediated perception of the presence of specific intracellular effectors secreted by pathogens. Effector recognition signals CKI release, which promotes RBR1 hyperphosphorylation, release of E2Fs, and transcription of pro-PCD genes. PCD results in cytoplasmic shrinkage and leakage of ions and DAMPs, and production of the immune signal salicylic acid to stimulate the immune response. In mammals, during pyroptosis, NLRs recognize intracellular pathogens through conserved MAMPs, triggering assembly of the inflammasome and activation of pyroptotic caspases. Pyroptotic death results in cell lysis and the release of DAMPs and inflammatory cytokines, leading to a full inflammatory response. DNA damage checkpoint-induced apoptosis includes an accumulation of hyperphosphorylated Rb as well as phosphorylation and stabilization of E2F1 by ATM and ATR, deregulating the Rb/E2F cell cycle pathway. The apoptosome is formed by interaction of procaspase 9 and cytochrome c, leading to activation of apoptotic caspases and a PCD phenotype that includes the formation of an apoptotic body.
